MNXR167448: (R)-3-(aryl)lactoyl-CoA hydro-lyase

Reaction: (E)-cinnamoyl-CoA + H2O = (R)-3-phenyllactoyl-CoA
Mass and charge balanced.
Compounds:
- (E)-cinnamoyl-CoA (MNXM1372622; chebi:57252), C30H38N7O17P3S, charge -4, SMILES CC(C)(COP(=O)([O-])OP(=O)([O-])OC[C@H]1O[C@@H](N2C=NC3=C2N=CN=C3N)[C@H](O)[C@@H]1OP(=O)([O-])[O-])[C@@H](O)C(=O)NCCC(=O)NCCSC(=O)/C=C/C1=CC=CC=C1
- H2O (WATER; mnx:WATER), H2O, charge 0, SMILES [H]O[H]
- (R)-3-phenyllactoyl-CoA (MNXM3766; chebi:57254), C30H40N7O18P3S, charge -4, SMILES CC(C)(COP(=O)([O-])OP(=O)([O-])OC[C@H]1O[C@@H](N2C=NC3=C2N=CN=C3N)[C@H](O)[C@@H]1OP(=O)([O-])[O-])[C@@H](O)C(=O)NCCC(=O)NCCSC(=O)[C@H](O)CC1=CC=CC=C1
EC numbers: 4.2.1.175 ((R)-3-(aryl)lactoyl-CoA dehydratase)

The same reaction in each source database:
- KEGG R12487 ((R)-3-(aryl)lactoyl-CoA hydro-lyase): (R)-Phenyllactyl-CoA <=> (E)-Cinnamoyl-CoA + H2O
- MetaCyc RXN-19883: (R)-3-(phenyl)lactoyl-CoA => (E)-cinnamoyl-CoA + H2O
- Rhea 38355: (R)-3-phenyllactoyl-CoA = (E)-cinnamoyl-CoA + H2O
- ModelSEED rxn43002: (R)-Phenyllactyl-CoA = H2O + Cinnamoyl-CoA
